# mimosinase
KEGG ortholog K26364
EC: 4.3.3.8

## Functional classification
KEGG Orthology (KO) > Not Included in Pathway or Brite > Unclassified: metabolism > Enzymes with EC numbers
Enzymes > 4. Lyases > 4.3  Carbon-nitrogen lyases > 4.3.3  Amine-lyases > 4.3.3.8  mimosinase

## Cross-references
COG: COG1168

## References
Oogai S et al. Isolation and characterization of mimosine degrading enzyme from Arthrobacter sp. Ryudai-S1. World J Microbiol Biotechnol 38:172 (2022) doi:10.1007/s11274-022-03344-y
